selenite + 4 glutathione + 2 H(+) = selenodiglutathione + glutathione disulfide + 3 H2O
Rhea reaction RHEA:34903

Left side:
- selenite [selenite(2−)]: CHEBI:18212; formula O3Se, charge -2; SMILES O=[Se]([O-])[O-]
- 4 x glutathione [glutathionate(1−)]: CHEBI:57925; formula C10H16N3O6S, charge -1; SMILES [NH3+][C@@H](CCC(=O)N[C@@H](CS)C(=O)NCC(=O)[O-])C(=O)[O-]
- 2 x H(+) [hydron]: CHEBI:15378; formula H, charge 1; SMILES [H+]
Right side:
- selenodiglutathione [selenodiglutathione(2−)]: CHEBI:71259; formula C20H30N6O12S2Se, charge -2; SMILES [NH3+][C@@H](CCC(=O)N[C@@H](CS[Se]SC[C@H](NC(=O)CC[C@H]([NH3+])C(=O)[O-])C(=O)NCC(=O)[O-])C(=O)NCC(=O)[O-])C(=O)[O-]
- glutathione disulfide [glutathione disulfide(2−)]: CHEBI:58297; formula C20H30N6O12S2, charge -2; SMILES [NH3+][C@@H](CCC(=O)N[C@@H](CSSC[C@H](NC(=O)CC[C@H]([NH3+])C(=O)[O-])C(=O)NCC(=O)[O-])C(=O)NCC(=O)[O-])C(=O)[O-]
- 3 x H2O [water]: CHEBI:15377; formula H2O, charge 0; SMILES O
Reaction SMILES (left to right): O=[Se]([O-])[O-].[NH3+][C@@H](CCC(=O)N[C@@H](CS)C(=O)NCC(=O)[O-])C(=O)[O-].[NH3+][C@@H](CCC(=O)N[C@@H](CS)C(=O)NCC(=O)[O-])C(=O)[O-].[NH3+][C@@H](CCC(=O)N[C@@H](CS)C(=O)NCC(=O)[O-])C(=O)[O-].[NH3+][C@@H](CCC(=O)N[C@@H](CS)C(=O)NCC(=O)[O-])C(=O)[O-].[H+].[H+]>>[NH3+][C@@H](CCC(=O)N[C@@H](CS[Se]SC[C@H](NC(=O)CC[C@H]([NH3+])C(=O)[O-])C(=O)NCC(=O)[O-])C(=O)NCC(=O)[O-])C(=O)[O-].[NH3+][C@@H](CCC(=O)N[C@@H](CSSC[C@H](NC(=O)CC[C@H]([NH3+])C(=O)[O-])C(=O)NCC(=O)[O-])C(=O)NCC(=O)[O-])C(=O)[O-].[H]O[H].[H]O[H].[H]O[H]
Status: approved, chemically balanced.
Cross-references: Reactome R-HSA-2408556.3; EcoCyc RXN-12864; MetaCyc RXN-12864
Comment: Selenium compounds like selenite (SeO3(2-) may form a covalent adduct with glutathione (GSH) in the form of selenodiglutathione (GS-Se-SG), which is assumed to be important in the metabolism of selenium. Published in: "The Chemistry and Toxicity of Selenium Compounds, with Special Reference to the Selenium Problem." E. P. Painter Chem. Rev. 1941, 28, 2, 179–213 https://doi.org/10.1021/cr60090a001

Literature: PMID:1569062, PMID:9850565
